madecassic acid 28-O-[beta-D-glucosyl-(1->6)-beta-D-glucoside] + UDP-beta-L-rhamnose = madecassoside + UDP + H(+)
Rhea reaction RHEA:84963

Left side:
- madecassic acid 28-O-[beta-D-glucosyl-(1->6)-beta-D-glucoside] [2α,3β,6β,23α-tetrahydroxyurs-12-en-28-oic acid 28-O-[β-D-glucosyl-(1→6)-β-D-glucoside]]: CHEBI:234054; formula C42H68O16, charge 0; SMILES C[C@H]1[C@H](C)CC[C@]2(C(=O)O[C@@H]3O[C@H](CO[C@@H]4O[C@H](CO)[C@@H](O)[C@H](O)[C@H]4O)[C@@H](O)[C@H](O)[C@H]3O)CC[C@]3(C)C(=CC[C@@H]4[C@@]5(C)C[C@@H](O)[C@H](O)[C@@](C)(CO)[C@@H]5[C@H](O)C[C@]43C)[C@H]12
- UDP-beta-L-rhamnose [UDP-β-L-rhamnose(2−)]: CHEBI:83836; formula C15H22N2O16P2, charge -2; SMILES C[C@@H]1O[C@H](OP(=O)([O-])OP(=O)([O-])OC[C@H]2O[C@@H](n3ccc(=O)[nH]c3=O)[C@H](O)[C@@H]2O)[C@H](O)[C@H](O)[C@H]1O
Right side:
- madecassoside: CHEBI:66651; formula C48H78O20, charge 0; SMILES C[C@H]1[C@H](C)CC[C@]2(C(=O)O[C@@H]3O[C@H](CO[C@@H]4O[C@H](CO)[C@@H](O[C@@H]5O[C@@H](C)[C@H](O)[C@@H](O)[C@H]5O)[C@H](O)[C@H]4O)[C@@H](O)[C@H](O)[C@H]3O)CC[C@]3(C)C(=CC[C@@H]4[C@@]5(C)C[C@@H](O)[C@H](O)[C@@](C)(CO)[C@@H]5[C@H](O)C[C@]43C)[C@H]12
- UDP [UDP(3−)]: CHEBI:58223; formula C9H11N2O12P2, charge -3; SMILES O=c1ccn([C@@H]2O[C@H](COP(=O)([O-])OP(=O)([O-])[O-])[C@@H](O)[C@H]2O)c(=O)[nH]1
- H(+) [hydron]: CHEBI:15378; formula H, charge 1; SMILES [H+]
Reaction SMILES (left to right): [H][C@]12C/C=C3\[C@@](C)(CC[C@@]4(C(=O)O[C@@H]5O[C@H](CO[C@@H]6O[C@H](CO)[C@@H](O)[C@H](O)[C@H]6O)[C@@H](O)[C@H](O)[C@H]5O)CC[C@@H](C)[C@H](C)[C@@]34[H])[C@]1(C)C[C@@H](O)[C@]1([H])[C@]2(C)C[C@@H](O)[C@H](O)[C@@]1(C)CO.C[C@@H]1O[C@H](OP(=O)([O-])OP(=O)([O-])OC[C@H]2O[C@@H](N3C=CC(=O)NC3=O)[C@H](O)[C@@H]2O)[C@H](O)[C@H](O)[C@H]1O>>[H][C@@]1(O[C@H]2[C@H](O)[C@@H](O)[C@H](OC[C@H]3O[C@@H](OC(=O)[C@]45CC[C@@H](C)[C@H](C)[C@@]4([H])/C4=C/C[C@]6([H])[C@@]7(C)C[C@@H](O)[C@H](O)[C@@](C)(CO)[C@]7([H])[C@H](O)C[C@@]6(C)[C@]4(C)CC5)[C@H](O)[C@@H](O)[C@@H]3O)O[C@@H]2CO)O[C@@H](C)[C@H](O)[C@@H](O)[C@H]1O.O=C1C=CN([C@@H]2O[C@H](COP(=O)([O-])OP(=O)([O-])[O-])[C@@H](O)[C@H]2O)C(=O)N1.[H+]
Status: approved, chemically balanced.

Literature: PMID:40215734
